ACE2: innate immunity interactions
Curated in InnateDB. Organism: Homo sapiens.

- Cleavage reaction involving AGT and ACE2 (cleavage reaction; ACE2 as enzyme, AGT as enzyme target). cleavage assay, PMID 10969042